The Cph1 Holin (Cph1 Holin) Family (TC 1.E.16)
==============================================

Transporter Classification Database family. Class 1: Channels/Pores; subclass 1.E: Holins. Superfamily: Holin Holin IV Superfamily.

See 1.E for a generalized description of Holins. This family is also called the Holin 4 superfamily. The two lysis genes cph1 and cpl1 of the Streptococcus pneumoniae bacteriophage Cp-1 coding for holin and lysozyme, respectively, have been cloned and expressed in Escherichia coli (Martín et al., 1998). Synthesis of the Cph1 holin resulted in bacterial cell death but not lysis. The cph1 gene was able to complement a lambda Sam mutation in the nonsuppressing E. coli HB101 strain to produce phage progeny, suggesting that the holins encoded by both phage genes have analogous functions and that the pneumococcal holin induces a nonspecific lesion in the cytoplasmic membrane. Concomitant expression of both holin and lysin of Cp-1 in E. coli resulted in cell lysis, apparently due to the ability of the Cpl1 lysozyme to hydrolyze the peptidoglycan layer of this bacterium. The functional analysis of the cph1 and cpl1 genes cloned in a pneumococcal mutant with a complete deletion of the lytA gene, which codes for the S. pneumoniae main autolysin, provided the first direct evidence that in this gram-positive-bacterium, the Cpl1 endolysin is released to its murein substrate through the activity of the Cph1 holin. Demonstration of holin function was achieved by proving the release of pneumolysin to the periplasmic fraction, which strongly suggested that the holin produces a lesion in the pneumococcal membrane (Martín et al. 1998).